Drug: Pociredir (USAN/INN)
KEGG drug D12782

[Properties]
* Formula: C22H18FN5O2
* Exact mass: 403.1445
* Mol weight: 403.41

[Efficacy]
* Hematologic disease treatment, EED inhibitor

[Targets]
* EED

[Pathways of the targets]
* Polycomb repressive complex (hsa03083)

[Classification]
* Target-based classification of drugs > Not elsewhere classified > Cellular process > Chromatin > EED

[Comment]
* Treatment of sickle cell disease

[Cross-references]
* CAS: 2490674-02-5
* PubChem: 497621195
